EC 3.5.4.37: double-stranded RNA adenine deaminase

Other names: double-stranded RNA adenosine deaminase; double-stranded RNA-specific adenosine deaminase; dsRNA adenosine deaminase
Class: Hydrolases (EC 3.-.-.-) > Acting on carbon-nitrogen bonds, other than peptide bonds (EC 3.5.-.-) > In cyclic amidines (EC 3.5.4.-)
Reaction catalysed:
- adenosine in double-stranded RNA + H2O + H(+) = inosine in double-stranded RNA + NH4(+)
Rhea reactions: adenosine in double-stranded RNA + H2O + H(+) = inosine in double-stranded RNA + NH4(+) (RHEA:10120)
Comments:
- This eukaryotic enzyme is involved in RNA editing.
- It destabilizes double-stranded RNA through conversion of adenosine to inosine.
- Inositol hexakisphosphate is required for activity.
Cofactors recorded on its proteins: 1D-myo-inositol hexakisphosphate (3)

Swiss-Prot proteins (7 in 4 organisms):
- Caenorhabditis elegans: adr-2 (Q22618)
- Homo sapiens (Human): ADAR (P55265), ADARB1 (P78563)
- Mus musculus (Mouse): Adar (Q99MU3), Adarb1 (Q91ZS8)
- Rattus norvegicus (Rat): Adar (P55266), Adarb1 (P51400)
